Bcl6: innate immunity interactions
Curated in InnateDB. Organism: Mus musculus.

Bcl6 interacts with Batf (physical association; Bcl6 dna). chromatin immunoprecipitation assay, T cell, PMID 21572431
Bcl6 interacts with Ccl2 (physical association). chromatin immunoprecipitation assay, macrophage, bone marrow, PMID 21106671
Bcl6 interacts with Csf1 (physical association; Csf1 dna). chromatin immunoprecipitation assay, macrophage, bone marrow, PMID 21106671
Bcl6 interacts with Gzmb (transcriptional regulation; Gzmb dna). chromatin immunoprecipitation assays, CD8-positive, alpha-beta T cell, spleen, PMID 17125145
Bcl6 interacts with Ifitm1 (physical association; Ifitm1 dna). chromatin immunoprecipitation assay, macrophage, bone marrow, PMID 21106671
Bcl6 interacts with Il1a (physical association; Il1a dna). chromatin immunoprecipitation assay, macrophage, bone marrow, PMID 21106671
Bcl6 interacts with Irf7 (physical association; Irf7 dna). chromatin immunoprecipitation assay, monocyte, ascites, PMID 26728228
Bcl6 interacts with Irf8 (physical association; Irf8 dna, Bcl6 dna). chromatin immunoprecipitation assays, B cell, follicular lymphoma cell, PMID 19648273
Bcl6 interacts with Irf8 (transcriptional regulation; Bcl6 dna). chromatin immunoprecipitation assays, B cell, follicular lymphoma cell, PMID 16380510
Bcl6 interacts with Prdm1 (physical association; Bcl6 dna). chromatin immunoprecipitation assay, T cell, spleen, PMID 24120360
Bcl6 interacts with Rplp0 (physical association; Rplp0 dna). chromatin immunoprecipitation assay, macrophage, bone marrow, PMID 21106671
Il6 interacts with Bcl6 (physical association; Il6 dna). chromatin immunoprecipitation assay, macrophage, bone marrow, PMID 21106671
Spp1 interacts with Bcl6 (physical association). coimmunoprecipitation, CD4-positive helper T cell, PMID 25436971; anti tag coimmunoprecipitation, epithelial cell, embryonic kidney cell line, PMID 25436971
Stat4 interacts with Bcl6 (transcriptional regulation; Bcl6 dna). chromatin immunoprecipitation array, CD4-positive helper T cell, PMID 19710469